# BLOC-1 complex
Organism: Saccharomyces cerevisiae S288C
Complex Portal accession: CPX-1153
Also called: Biogenesis of Lysosome-related Organelles Complex-1

Endosomal Rab-GAP (GTPase-activating protein) adapter complex which controls the lifetime of active Rab5/Vps21 and thus endosomal maturation along the endocytic pathway.

Gene Ontology: endosome organization (GO:0007032); regulation of protein localization (GO:0032880); BLOC-1 complex (GO:0031083); endosome (GO:0005768)

Components:
BLI1 (Biogenesis of lysosome-related organelles complex 1 subunit BLI1, UniProt P35727)
VAB2 (Biogenesis of lysosome-related organelles complex 1 subunit VAB2, UniProt P40003)
SNN1 (Biogenesis of lysosome-related organelles complex 1 subunit SNN1, UniProt P48232)
KXD1 (Biogenesis of lysosome-related organelles complex 1 subunit KXD1, UniProt P53158)
BLS1 (Biogenesis of lysosome-related organelles complex 1 subunit BLS1, UniProt Q06071)
CNL1 (Biogenesis of lysosome-related organelles complex 1 subunit CNL1, UniProt Q06333)

Evidence: physical interaction evidence used in manual assertion (ECO:0000353); intact:EBI-15101443